Kinetic measurements of one enzymatic reaction
Escherichia coli: molybdenum cofactor guanylyltransferase (EC 2.7.7.77).
  forward direction; rate law Michaelis-Menten; recombinant; pH 7.2, 22 °C; concentration(GTP) 0 to 1.5e-05 M, concentration(Mg2+) 0.001 M, concentration(unknown compound) 1e-06 M, kcat 0.004833 ± 0.0001667 s^-1, concentration(Mo-Molybdopterin) 0.0001 M, Km(GTP) 6.5e-06 ± 6e-07 M
Also curated for: Escherichia coli EC 2.7.7.77 molybdenum cofactor guanylyltransferase (PMID 21081498).

Reaction: GTP + Mo-Molybdopterin <-> Diphosphate + Mo-molybdopterin guanine dinucleotide (SABIO-RK)